Regulon: MetJ regulon
Species: Shewanella pealeana ATCC 700345
Database: RegPrecise 3
Biological process: Methionine biosynthesis; Methionine metabolism
Effector: S-adenosylmethionine
Regulator family: MetJ
Regulator locus tag: Spea_0559
Regulog: MetJ - Shewanellaceae
Regulator type: Transcription factor
Regulation mode: repressor
Size: 14 genes in 12 operons
Method: comparative genomics reconstruction; positions are relative to the first gene's start codon

Regulated operons:
- metT. Sites: AAACATCT-(0)-AGACGTCT at -100 (score 7.1); AGACGTCT-(0)-AAATTGAC at -92 (score 5.3). Genes: metT (Spea_0677): Methionine transporter MetT, NhaC antiporter family.
- metB-metL. Sites: GGACGTCT-(0)-AAACGGCT at -103 (score 6.3); AGCCGTCC-(0)-AGACATCT at -50 (score 6.7). Genes: metB (Spea_0560): Cystathionine gamma-synthase (EC 2.5.1.48); metL (Spea_0561): Aspartokinase (EC 2.7.2.4) / Homoserine dehydrogenase (EC 1.1.1.3).
- COG3126-metA. Sites: GGACATAT-(0)-AGACTTCC at -48 (score 6); AGACTTCC-(0)-AGAAGTCT at -40 (score 6.5); AGAAGTCT-(0)-TGATGTAT at -32 (score 5.6). Genes: COG3126 (Spea_2785): Lipoprotein-related protein; metA (Spea_2784): Homoserine O-succinyltransferase (EC 2.3.1.46).
- metK. Sites: AGCCGTCT-(0)-AGATGTAG at -60 (score 5.8); AGATGTAG-(0)-ATACTTCT at -52 (score 5.2). Genes: metK (Spea_0787): S-adenosylmethionine synthetase (EC 2.5.1.6).
- metR. Sites: GGGCGTCT-(0)-GGACGTCT at -97 (score 6.3); GGACGTCT-(0)-AGAAGTTT at -89 (score 6.4). Genes: metR (Spea_3203): Homocysteine-responsive transcriptional regulator of methionine metabolism, LysR family.
- metH. Sites: GGACGTCT-(0)-ATACGTAT at -268 (score 6.3); ATACGTAT-(0)-AAATGTCC at -260 (score 5.7). Genes: metH (Spea_3384): 5-methyltetrahydrofolate--homocysteine methyltransferase (EC 2.1.1.13).
- metF. Sites: GGACATAT-(0)-AGACGTCC at -68 (score 6.4); AGACGTCC-(0)-AAACGTCT at -60 (score 7.1). Genes: metF (Spea_0562): 5,10-methylenetetrahydrofolate reductase (EC 1.5.1.20).
- metJ. Sites: AGATGTCT-(0)-GGACGGCT at -177 (score 6.3); AGCCGTTT-(0)-AGACGTCC at -124 (score 6.6). Genes: metJ (Spea_0559): S-adenosylmethionine-responsive transcriptional repressor MetJ.
- msrA. Sites: AGACATCT-(0)-AGCCATCC at -53 (score 6.5); AGCCATCC-(0)-AAACGGCT at -45 (score 5.8). Genes: msrA (Spea_2248): Peptide methionine sulfoxide reductase MsrA (EC 1.8.4.11).
- btuB. Sites: AGACATTT-(0)-AACCGTAT at -458 (score 5.8); AACCGTAT-(0)-AGACGTCT at -450 (score 6.5). Genes: btuB (Spea_3206): TonB-dependent outer membrane transporter for vitamin B12.
- metC. Sites: AGCCGTTT-(0)-AGATGTTA at -10 (score 5.4); AGATGTTA-(0)-AGATGGCT at -2 (score 5.3). Genes: metC (Spea_2520): Cystathionine beta-lyase (EC 4.4.1.8).
- metE. Sites: AAACTTCT-(0)-AGACGTCC at -104 (score 6.6); AGACGTCC-(0)-AGACGCCC at -96 (score 6.5). Genes: metE (Spea_3202): 5-methyltetrahydropteroyltriglutamate--homocysteine methyltransferase (EC 2.1.1.14).
